Curated chemical-gene interactions, Comparative Toxicogenomics Database
Organism: Mus musculus

Interactions in context:
- NEIL1 protein affects the metabolism of the compound (PMID 20067321)
- OGG1 protein affects the metabolism of the compound (PMID 20067321)

Compound: 2,6-diamino-4-hydroxy-5-formamidopyrimidine (MeSH C071023)
